MNXR193380: reaction in the MetaNetX namespace

Reaction: (7R,11S,16S)-7-hydroxy-ent-kauran-11,16-epoxy-19-oyl-CoA (MNXM1132436) + H(+) (MNXM1) + AMP (MNXM728294) = (7R,11S,16S)-7-hydroxy-ent-kauran-11,16-epoxy-19-oyl-AMP (MNXM1132437) + CoA (MNXM727276)
Mass and charge balanced.
Compounds:
- (7R,11S,16S)-7-hydroxy-ent-kauran-11,16-epoxy-19-oyl-CoA (MNXM1132436; metacycM:CPD-23578), C41H60N7O19P3S, charge -4, SMILES CC(C)(COP(=O)([O-])OP(=O)([O-])OC[C@H]1O[C@@H](N2C=NC3=C2N=CN=C3N)[C@H](O)[C@@H]1OP(=O)([O-])[O-])[C@@H](O)C(=O)NCCC(=O)NCCSC(=O)C1(C)CCC[C@]2(C)[C@@H]1C[C@@H](O)[C@@]13C[C@H]4C(C[C@@H]21)OC4(C)C3
- H(+) (MNXM1; mnx:PROTON), H, charge 1, SMILES [H+]
- AMP (MNXM728294; chebi:456215), C10H12N5O7P, charge -2, SMILES NC1=NC=NC2=C1N=CN2[C@@H]1O[C@H](COP(=O)([O-])[O-])[C@@H](O)[C@H]1O
- (7R,11S,16S)-7-hydroxy-ent-kauran-11,16-epoxy-19-oyl-AMP (MNXM1132437; metacycM:CPD-23579), C30H41N5O10P, charge -1, SMILES CC12C[C@]34C[C@H]1C(C[C@H]3[C@]1(C)CCCC(C)(C(=O)OP(=O)([O-])OC[C@H]3O[C@@H](N5C=NC6=C(N)N=CN=C65)[C@H](O)[C@@H]3O)[C@H]1C[C@H]4O)O2
- CoA (MNXM727276; chebi:57287), C21H32N7O16P3S, charge -4, SMILES CC(C)(COP(=O)([O-])OP(=O)([O-])OC[C@H]1O[C@@H](N2C=NC3=C2N=CN=C3N)[C@H](O)[C@@H]1OP(=O)([O-])[O-])[C@@H](O)C(=O)NCCC(=O)NCCS

The same reaction in each source database:
- MetaCyc RXN-21744: (7R,11S,16S)-7-hydroxy-ent-kauran-11,16-epoxy-19-oyl-AMP + coenzyme A => (7R,11S,16S)-7-hydroxy-ent-kauran-11,16-epoxy-19-oyl-CoA + AMP + H+
